Biosynthetic pathway of phenylpropanoid and flavonoid skeletons in Vernonia amygdalina leaves
Integrated metabolome and transcriptome revealed the flavonoid biosynthetic pathway in developing Vernonia amygdalina leaves. Lanya Shui, et al. PeerJ. 2021;9:e11239. PMC8083182, F4

The heatmap from left to right represent the data from 10 DAG, 20 DAG, and 30 DAG, respectively.
